Causal activity model. Organism: Danio rerio.

1. activity of tcap [mutant phenotype: PMID 35372370]
   is causally upstream of or within skeletal muscle fiber development [mutant phenotype: PMID 35372370]
2. activity of tcap [mutant phenotype: PMID 35372370]
   is causally upstream of or within cellular respiration [mutant phenotype: PMID 35372370]
3. activity of tcap [mutant phenotype: PMID 35372370]
   is causally upstream of or within swimming behavior [mutant phenotype: PMID 35372370]
4. activity of tcap [mutant phenotype: PMID 35372370]
   is causally upstream of or within regulation of reactive oxygen species metabolic process [mutant phenotype: PMID 35372370]

Gene products: tcap

Model: Skeletal muscle fiber development enabled by tcap Drer